FBXO39-mediated degradation of KDM5A via CUL1 (Human)
GO-CAM causal activity model. Organism: Homo sapiens.
Gene products: CUL1, FBXO39, KDM5A, RBX1

Activities in causal order:
1. ubiquitin ligase complex scaffold activity, enabled by CUL1 [direct assay: PMID 10644755]
   input: FBXO39 [PMID 15520277]
   occurs in: nucleus [PMID 15145941]
   part of: SCF-dependent proteasomal ubiquitin-dependent protein catabolic process [PMID 22017876]
   directly positively regulates (+) step 2 (FBXO39 ubiquitin-like ligase-substrate adaptor activity) [direct assay: PMID 10644755]
2. ubiquitin-like ligase-substrate adaptor activity, enabled by FBXO39 [sequence similarity: GO_REF:0000024]
   input: KDM5A [GO_REF:0000024]
   part of: SCF-dependent proteasomal ubiquitin-dependent protein catabolic process [GO_REF:0000024]
   provides input for step 3 (RBX1 ubiquitin protein ligase activity) [sequence similarity: GO_REF:0000024]
3. ubiquitin protein ligase activity, enabled by RBX1 [direct assay: PMID 11027288]
   input: KDM5A [GO_REF:0000024]
   occurs in: nucleus [PMID 11027288]
   part of: SCF-dependent proteasomal ubiquitin-dependent protein catabolic process [PMID 10230407]
   directly negatively regulates (-) step 4 (KDM5A histone H3K4me/H3K4me2/H3K4me3 demethylase activity) [direct assay: PMID 11027288]
4. histone H3K4me/H3K4me2/H3K4me3 demethylase activity, enabled by KDM5A [direct assay: PMID 18270511]
   occurs in: nucleus [PMID 18270511]
   part of: positive regulation of DNA-templated transcription [PMID 11358960]